Operon: insN-2
Species: Escherichia coli K-12 MG1655
Database: RegulonDB 14.5
Location: 4507197-4509793, forward strand
Promoter sequences: the transcription start is the capital letter

Genes in order:
1. insO (b4623): KpLE2 phage-like element; IS911B regulator fragment

Transcription units:
- insO, from promoter insNp. Weak evidence, PMID 16862137.
